Organism: Rhodobacter sphaeroides 2.4.1
Source: RegPrecise 3
Regulator type: RNA regulatory element
Size: 1 genes in 1 operons
Method: comparative genomics reconstruction; positions are relative to the first gene's start codon

Regulated operons:
- rpsO. Element: GGCCTTGCTGGACGA... at -56 (score 20.9). Genes: rpsO (RSP_1111): SSU ribosomal protein S15p (S13e).

Regulon: S15 regulon
Biological process: Ribosome biogenesis
Regulator family: RF00114
Regulog: S15 - Rhodobacterales
